thnsl2 (ZFIN:ZDB-GENE-051127-19)
GO-CAM causal activity model. Organism: Danio rerio.

Annotated activities:
- thnsl2 acts causally upstream of or within brain development [mutant phenotype: PMID 25533962]
- thnsl2 acts causally upstream of or within larval locomotory behavior [mutant phenotype: PMID 25533962]